Murein Biosynthesis in Streptomyces coelicolor A3(2)
Subsystem of Sco-GEM, a genome-scale metabolic model of Streptomyces coelicolor A3(2). It holds 2 reactions and 4 genes.
The model file names no subsystems; reactions are grouped by the subsystem or pathway that their identifiers have in BiGG, VMH, KEGG or MetaCyc, so a group may be only a fragment of its pathway.

1. murein polymerizing transglycosylase (MPTG)
   2 Undecaprenyl-diphospho-N-acetylmuramoyl-(N-acetylglucosamine)-L-ala-D-glu-meso-2,6-diaminopimeloyl-D-ala-D-ala → 2 H+ + two linked disacharide pentapeptide murein units (uncrosslinked, middle of chain) + 2 Undecaprenyl diphosphate  (cytoplasm)
   Genes: (SCH69.17 or SC6G9.32) and (SCC61A.30 or SCH24.16c)

2. murein polymerizing transglycosylase 2 (three linked units) (MPTG2)
   two linked disacharide pentapeptide murein units (uncrosslinked, middle of chain) + Undecaprenyl-diphospho-N-acetylmuramoyl-(N-acetylglucosamine)-L-ala-D-glu-meso-2,6-diaminopimeloyl-D-ala-D-ala → H+ + three linked disacharide pentapeptide murein units (uncrosslinked, middle of chain) + Undecaprenyl diphosphate  (cytoplasm)
   Genes: (SCH69.17 or SC6G9.32) and (SCC61A.30 or SCH24.16c)